Organism: Dengue virus 3 Singapore/8120/1995
EC: 3.4.21.91, 3.6.1.15, 3.6.4.13, 2.1.1.56, 2.1.1.57, 2.7.7.48
Specific function: Plays a role in virus budding by binding to the cell membrane and gathering the viral RNA into a nucleocapsid that forms the core of a mature virus particle. During virus entry, may induce genome penetration into the host cytoplasm after hemifusion induced by the surface proteins. Can migrate to the cell nucleus where it modulates host functions. Overcomes the anti-viral effects of host EXOC1 by sequestering and degrading the latter through the proteasome degradation pathway.Inhibits RNA silencing by interfering with host Dicer.Prevents premature fusion activity of envelope proteins in trans-Golgi by binding to envelope protein E at pH6.0. After virion release in extracellular space, gets dissociated from E dimers.Acts as a chaperone for envelope protein E during intracellular virion assembly by masking and inactivating envelope protein E fusion peptide. prM is the only viral peptide matured by host furin in the trans-Golgi network probably to avoid catastrophic activation of the viral fusion activity in acidic Golgi compartment prior to virion release. prM-E cleavage is inefficient, and many virions are only partially matured. These uncleaved prM would play a role in immune evasion.May play a role in virus budding. Exerts cytotoxic effects by activating a mitochondrial apoptotic pathway through M ectodomain. May display a viroporin activity.Binds to host cell surface receptor and mediates fusion between viral and cellular membranes. Envelope protein is synthesized in the endoplasmic reticulum in the form of heterodimer with protein prM. They play a role in virion budding in the ER, and the newly formed immature particle is covered with 60 spikes composed of heterodimer between precursor prM and envelope protein E. The virion is transported to the Golgi apparatus where the low pH causes dissociation of PrM-E heterodimers and formation of E homodimers. prM-E cleavage is inefficient, and many virions are only partially matured. These uncleaved prM would play a role in immune evasion.Involved in immune evasion, pathogenesis and viral replication. Once cleaved off the polyprotein, is targeted to three destinations: the viral replication cycle, the plasma membrane and the extracellular compartment. Essential for viral replication. Required for formation of the replication complex and recruitment of other non-structural proteins to the ER-derived membrane structures. Excreted as a hexameric lipoparticle that plays a role against host immune response. Antagonizing the complement function. Binds to the host macrophages and dendritic cells. Inhibits signal transduction originating from Toll-like receptor 3 (TLR3).Disrupts the host endothelial glycocalyx layer of host pulmonary microvascular endothelial cells, inducing degradation of sialic acid and shedding of heparan sulfate proteoglycans. NS1 induces expression of sialidases, heparanase, and activates cathepsin L, which activates heparanase via enzymatic cleavage. These effects are probably linked to the endothelial hyperpermeability observed in severe dengue disease.Component of the viral RNA replication complex that functions in virion assembly and antagonizes the host immune response.Required cofactor for the serine protease function of NS3. May have membrane-destabilizing activity and form viroporins (By similarity).Displays three enzymatic activities: serine protease, NTPase and RNA helicase. NS3 serine protease, in association with NS2B, performs its autocleavage and cleaves the polyprotein at dibasic sites in the cytoplasm: C-prM, NS2A-NS2B, NS2B-NS3, NS3-NS4A, NS4A-2K and NS4B-NS5. NS3 RNA helicase binds RNA and unwinds dsRNA in the 3' to 5' direction.Regulates the ATPase activity of the NS3 helicase activity. NS4A allows NS3 helicase to conserve energy during unwinding. Plays a role in the inhibition of the host innate immune response. Interacts with host MAVS and thereby prevents the interaction between DDX58 and MAVS. In turn, IFN-beta production is impaired. Interacts with host AUP1 which mediates induction of lipophagy in host cells and facilitates production of virus progeny particles (By similarity).Functions as a signal peptide for NS4B and is required for the interferon antagonism activity of the latter.Induces the formation of ER-derived membrane vesicles where the viral replication takes place. Inhibits interferon (IFN)-induced host STAT1 phosphorylation and nuclear translocation, thereby preventing the establishment of cellular antiviral state by blocking the IFN-alpha/beta pathway.Replicates the viral (+) and (-) RNA genome, and performs the capping of genomes in the cytoplasm. NS5 methylates viral RNA cap at guanine N-7 and ribose 2'-O positions. Besides its role in RNA genome replication, also prevents the establishment of cellular antiviral state by blocking the interferon-alpha/beta (IFN-alpha/beta) signaling pathway. Inhibits host TYK2 and STAT2 phosphorylation, thereby preventing activation of JAK-STAT signaling pathway.
Domains: FtsJ (PF01728), Flavi_DEAD (PF07652), Flavi_capsid (PF01003), Flavi_glycop_C (PF02832), Flavi_glycoprot (PF00869), Flavi_M (PF01004), Flavi_NS1 (PF00948), Flavi_NS2A (PF01005), Flavi_NS2B (PF01002), Flavi_NS4A (PF01350), Flavi_NS4B (PF01349), Flavi_NS5 (PF00972), Flavi_propep (PF01570), Peptidase_S7 (PF00949)

## Gene Ontology
Biological process: suppression by virus of host type I interferon-mediated signaling pathway; viral RNA genome replication; fusion of virus membrane with host endosome membrane; clathrin-dependent endocytosis of virus by host cell; induction by virus of host autophagy; pore formation by virus in membrane of host cell; suppression by virus of host MAVS activity; suppression by virus of host TYK2 activity; protein oligomerization; virion attachment to host cell; suppression by virus of host STAT2 activity
Cellular component: virion membrane; host cell nucleus; host cell endoplasmic reticulum membrane; integral to membrane; extracellular region; viral capsid; viral envelope; host cell mitochondrion; host cell perinuclear region of cytoplasm; integral to membrane of host cell
Molecular function: ion channel activity; serine-type endopeptidase activity; RNA-directed RNA polymerase activity; structural molecule activity; mRNA (nucleoside-2'-O-)-methyltransferase activity; mRNA (guanine-N7-)-methyltransferase activity; protein dimerization activity; nucleoside-triphosphatase activity; double-stranded RNA binding; RNA helicase activity; ATP binding; metal ion binding

Protein: Genome polyprotein (UniProt Q5UB51, HMDBP14373)